FUT9, fucosyltransferase 9 (alpha (1,3) fucosyltransferase) (Homo sapiens)
============================================================

Lipid-related gene in the LIPID MAPS Proteome Database (LMP004948). Gene ID 10690. UniProt Q9Y231.

Synonyms: Fuc-TIX
Map Location: 6q16
EC Number: 2.4.1.-
Summary: The protein encoded by this gene belongs to the glycosyltransferase family. It is localized to the golgi, and catalyzes the last step in the biosynthesis of Lewis X (LeX) antigen, the addition of a fucose to precursor polysaccharides. This protein is one of the few fucosyltransferases that synthesizes the LeX oligosaccharide (CD15) expressed in the organ buds progressing in mesenchyma during embryogenesis. It is also responsible for the expression of CD15 in mature granulocytes. A common haplotype of this gene has also been associated with susceptibility to placental malaria infection. [provided by RefSeq, Nov 2011]
Function: Transfers a fucose to lacto-N-neotetraose but not to either alpha2,3-sialyl lacto-N-neotetraose or lacto-N-tetraose. Can catalyze the last step in the biosynthesis of Lewis antigen, the addition of a fucose to precursor polysaccharides.
Pathway: Protein modification; protein glycosylation.
Similarity: Belongs to the glycosyltransferase 10 family.
Subcellular Location: Golgi apparatus, Golgi stack membrane {ECO
Tissue Specificity: Strongly expressed in forebrain and stomach, lower expression in spleen and peripheral blood leukocytes, and no expression in small intestine, colon, liver, lung, kidney, adrenal cortex or uterus.
KEGG pathways: Glycosphingolipid biosynthesis - globo series; Glycosphingolipid biosynthesis - lacto and neolacto series; Metabolic pathways; Other types of O-glycan biosynthesis
GO function: alpha-(1->3)-fucosyltransferase activity (TAS); fucosyltransferase activity (TAS)
GO process: carbohydrate metabolic process (TAS); fucosylation (TAS); L-fucose catabolic process (NAS); nervous system development (IEA); protein glycosylation (TAS)
GO component: Golgi apparatus (TAS); integral component of membrane (IEA)
Domains: Glycosyl transferase, family 10